probable transcriptional regulator (chpD, PA0416)

Organism: Pseudomonas aeruginosa PAO1
Location: Cytoplasmic
General function: regulation of transcription, DNA-templated
Specific function: DNA binding, sequence-specific DNA binding transcription factor activity, sequence-specific DNA binding

Gene Ontology
Function: DNA binding; sequence-specific DNA binding transcription factor activity; sequence-specific DNA binding
Process: regulation of transcription, DNA-templated